NXF1: innate immunity interactions
Curated in InnateDB. Organism: Homo sapiens.

EED interacts with NXF1 (physical association). anti bait coimmunoprecipitation, epithelial cell, prostate gland, PMID 24457600; affinity chromatography technology, PMID 24457600
SUZ12 interacts with NXF1 (physical association). anti bait coimmunoprecipitation, epithelial cell, prostate gland, PMID 24457600; affinity chromatography technology, PMID 24457600